Organism: Homo sapiens
Location: Membrane; Single-pass type I membrane protein
General function: Involved in voltage-gated sodium channel activity
Specific function: Modulates channel gating kinetics. Causes unique persistent sodium currents. Inactivates the sodium channel opening more slowly than the subunit beta-1. Its association with neurofascin may target the sodium channels to the nodes of Ranvier of developing axons and retain these channels at the nodes in mature myelinated axons
Domains: V-set (PF07686)

## Associated metabolites
Sodium; Zonisamide (PMID 20025128, 18433351, 20001433, 14704463, 19948168, 15511691, 19557119)

## References
PMID 14702039, PMID 15489334, PMID 11230166, PMID 16959974, PMID 10574461, PMID 10688874

Protein: Sodium channel subunit beta-3 (gene SCN3B, UniProt Q9NY72, HMDBP09083, locus 11q23.3)